Possible Homo sapiens genes, matched automatically to the figure's text: IGF1, IGF1R, MTOR

Caption: The “big picture” between DM2 and cancer. (a) The shared metabolic factors underlying both DM2 and cancer, including visceral adiposity, inflammation, hyperglycemia, and hyperinsulinemia lead to (b) increased insulin receptor substrate (IRS) stimulating the phosphorylation of Ras signaling proteins and potentially increasing tumor cell growth and proliferation. IRS-associated PI3K signaling is compromised by insulin resistant states, such as in DM2, and downstream GLUT4 translocation is disrupted. This disruption drives PI3K signaling towards AKT/mTOR. AKT and mTOR can affect both the metabolic and mitogenic pathway, but because of the signaling dysfunction, AKT and mTOR are driven towards the mitogenic pathway.
Paper: Cancer Risk in Type 2 Diabetes Mellitus: Metabolic Links and Therapeutic Considerations. Grace Sun, et al. J Nutr Metab. 2011;2011:708183. PMC3136221, F1
Pathway figure: “big picture” between DM2 and cancer
